DEFA3 (defensin, alpha 3, neutrophil-specific)
Signalling relations curated in SPIKE. Organism: Homo sapiens.

- Interacts with: PFDN1 (Y2H) [PMID 16169070]